Organism: Homo sapiens
Assembly: Heterotetramer

Components:
- IGHA1 (Immunoglobulin heavy constant alpha 1, UniProt P01876), 2 copies
- IGLC1 (Immunoglobulin lambda constant 1, UniProt P0CG04), 2 copies

Reactome: R-HSA-1479277
Evidence: biological system reconstruction evidence based on inference from background scientific knowledge used in manual assertion (ECO:0005547)
References: PMID 20176268

Complex: IgA1 - Ig lambda 1 immunoglobulin complex, constant regions
Complex Portal accession: CPX-6956
Also called: IgA antibody complex

Membrane-bound or secreted glycoprotein produced by B lymphocytes. In the recognition phase of humoral immunity, the membrane-bound immunoglobulins serve as receptors which, upon binding of a specific antigen, trigger the clonal expansion and differentiation of B lymphocytes into immunoglobulin-secreting plasma cells. Secreted immunoglobulins (also known as antibodies) mediate the effector phase of humoral immunity, which results in the elimination of bound antigens. IgA is the major immunoglobulin class in body secretions such as saliva and breast milk and protects mucosal surfaces from toxins, virus and bacteria by direct neutralization or by prevention of binding to the mucosal surface. Predominantly a monomer in serum, secretory IgA, is a dimer (sometimes trimer and tetramer) associated with a J-chain (P01591) and another polypeptide chain, the secretory component polymeric Ig receptor, PIGR (P01833-PRO_0000014901).

Properties: Immunoglobulins consist of two heavy (H) and two light (L) chain subunits. All subunits both contain extracellular constant and variable domains; the variable domains are omitted from this entry as they are unique to each B cell. The antigen binding site is formed by three regions of sequence variability (the complementarity determining regions, or CDRs) of one heavy chain pairing with the three CDRs of its associated light chain. The variable domains are assembled by a process called V-(D)-J rearrangement and can then be subjected to somatic hypermutations which, after exposure to antigen and selection, allow affinity maturation for a particular antigen. Thus, each immunoglobulin has two antigen binding sites with remarkable affinity for a specific antigen. The CH3 domains of IgA have short tailpieces to which the J-chain binds via disulfide bonds whilst the secretory component is disulfide bonded to one of the CH2 domains of the dimer.

Gene Ontology: plasma membrane (GO:0005886); IgA immunoglobulin complex (GO:0071745); adaptive immune response (GO:0002250); antigen binding (GO:0003823); immunoglobulin receptor binding (GO:0034987); IgG immunoglobulin complex (GO:0071735); B cell receptor signaling pathway (GO:0050853); extracellular space (GO:0005615)